DMC1: pathway-derived functional interactions
Reactome functional interaction network. Organism: Homo sapiens.

- DMC1 is acted on by [activation] MND1, PSMC3IP, RAD51C, TEX15.
- DMC1 is functionally linked, without direction, to [same complex, shared input] ATM, BRCA1, BRCA2, CDK4, FIGNL1, FIRRM, H2AX, H3-4, H4C1, RAD51, RPA1, RPA2, RPA3.
- DMC1 is functionally linked, without direction, to [shared input] BLM, MSH4, MSH5, TOP3A.